Phosphatidylethanolamine biosynthesis in Bacillus cereus (strain B4264)

Class: Phospholipid metabolism

Sub-pathway: phosphatidylethanolamine from CDP-diacylglycerol
Step 2 of 2: Phosphatidylserine decarboxylase proenzyme, gene psd (BCB4264_A4458), UniProt B7HCW5, EC 4.1.1.65
  a 1,2-diacyl-sn-glycero-3-phospho-L-serine + H(+) = a 1,2-diacyl-sn-glycero-3-phosphoethanolamine + CO2 [RHEA:20828]
  Cofactors: pyruvate
  Location: Cell membrane; Peripheral membrane protein
  Function: Catalyzes the formation of phosphatidylethanolamine (PtdEtn) from phosphatidylserine (PtdSer).
  Evidence for the pathway: by sequence model
